Organism: Saccharomyces cerevisiae S288C

Components:
- DEF1 (RNA polymerase II degradation factor 1, UniProt P35732)
- RAD26 (DNA repair and recombination protein RAD26, UniProt P40352)

EC: 3.6.4.12
Rhea reactions: RHEA:13065
Evidence: physical interaction evidence used in manual assertion (ECO:0000353); intact:EBI-16017566

Complex: RAD26-DEF1 stalled RNAPII response complex
Complex Portal accession: CPX-1189

Appears to form in response to DNA damage-stalled RNA polymerase II (RNAPII, CPX-2662), when the stall is persistent such as at DNA lesions. RAD26 appears to protect RNAPII from degradation to allow time for repair. When the lesion cannot be rapidly removed by RAD26-promoted DNA repair, DEF1 enables ubiquitination and proteolysis of RNAPII. The complex may therefore act to coordinate a stalling rescue mechanism driven by the two proteins.

Gene Ontology: cellular response to DNA damage stimulus (GO:0006974); regulation of protein complex stability (GO:0061635); chromatin (GO:0000785)